MMS1 (SGD:S000006368)
Organism: Saccharomyces cerevisiae S288C
Type: Gene Ontology causal activity model

Annotated activities:
- MMS1 acts in nonfunctional rRNA decay [mutant phenotype: PMID 19390089]
- MMS1 acts in recombinational repair [mutant phenotype: PMID 18321796]
- MMS1 has no recorded molecular function [no data found: GO_REF:0000015]
- MMS1 acts in replication fork processing [mutant phenotype: PMID 18704118]
- MMS1 acts in transposable element silencing [mutant phenotype: PMID 11779788]
Other statements:
- MMS1 (part of Cul8-RING ubiquitin ligase complex) [direct assay: PMID 20139071]